MIR6716 (Homo sapiens): relations recorded in Comparative Toxicogenomics Database

MIR6716 is affected by decabromodiphenyl ether [PMID 34166751].